MGST3 (Glutathione S-transferase 3, mitochondrial, O14880), Homo sapiens

Lipid metabolism enzyme curated in SwissLipids (SLP:000001463). Curated reactions: 1.

- (5S)-hydroperoxy-(6E,8Z,11Z,14Z)-eicosatetraenoate + 2 glutathione => (5S,6E,8Z,11Z,14Z)-5-hydroxyicosa-6,8,11,14-tetraenoate + H2O + glutathione disulfide [RHEA:48621]